Methionine degradation
KEGG module M00035
Class: Pathway modules > Amino acid metabolism > Cysteine and methionine metabolism

Reaction steps:
(1) L-Methionine => S-Adenosyl-L-methionine. Orthophosphate + Diphosphate + S-Adenosyl-L-methionine <=> ATP + L-Methionine + H2O (R00177, EC 2.5.1.6); catalysed by S-adenosylmethionine synthetase (metK, MAT, K00789). Genes: human MAT2B, MAT1A, MAT2A; budding yeast SAM2, SAM1; Arabidopsis SAM1, MAT3, MTO3, SAM-2; E. coli metK.
(2) S-Adenosyl-L-methionine => S-Adenosyl-L-homocysteine. S-Adenosyl-L-methionine + DNA cytosine <=> S-Adenosyl-L-homocysteine + 5-Methylcytosine in DNA (R04858, EC 2.1.1.37); catalysed by DNA (cytosine-5)-methyltransferase 1 (DNMT1, dcm, K00558), DNA (cytosine-5)-methyltransferase 3 (DNMT3, K17398). Genes: human DNMT1, DNMT3A, DNMT3B, DNMT3L; Arabidopsis CMT3, CMT1, AT4G08990, MEE57, DMT2, CMT2, MET1, DRM2, DRM1, AT5G27650; E. coli dcm.
(3) S-Adenosyl-L-homocysteine => L-Homocysteine. S-Adenosyl-L-homocysteine + H2O <=> Adenosine + L-Homocysteine (R00192, EC 3.13.2.1); catalysed by adenosylhomocysteinase (AHCY, ahcY, K01251). Genes: human AHCYL1, AHCY, AHCYL2; budding yeast SAH1; Arabidopsis SAHH2, HOG1.
(4) L-Serine + L-Homocysteine => L-Cystathionine. L-Serine + L-Homocysteine <=> L-Cystathionine + H2O (R01290, EC 4.2.1.22); catalysed by cystathionine beta-synthase (CBS, K01697), cysteine synthase / O-phosphoserine sulfhydrylase / cystathionine beta-synthase (cysO, K10150). Genes: human CBS; budding yeast CYS4.

Required orthologs, block by block:
(1) S-adenosylmethionine synthetase (metK, MAT, K00789)
(2) glycine N-methyltransferase (GNMT, K00552) or DNA (cytosine-5)-methyltransferase 1 (DNMT1, dcm, K00558) or DNA (cytosine-5)-methyltransferase 3 (DNMT3, K17398)
(3) adenosylhomocysteinase (AHCY, ahcY, K01251)
(4) cystathionine beta-synthase (CBS, K01697) or cysteine synthase / O-phosphoserine sulfhydrylase / cystathionine beta-synthase (cysO, K10150)

Logical definition:
K00789 (K00552,K00558,K17398) K01251 (K01697,K10150)

Pathways:
* Cysteine and methionine metabolism (map00270)
* One carbon pool by folate (map00670)
* Metabolic pathways (map01100)
